Organism: Bacillus cereus (strain 03BB102)

Sub-pathway: L-asparagine from L-aspartate (ammonia route)
Step 1 of 1: Aspartate--ammonia ligase, gene asnA (BCA_1814), UniProt C1EPH2, EC 6.3.1.1
  L-aspartate + NH4(+) + ATP = L-asparagine + AMP + diphosphate + H(+) [RHEA:11372]
  Location: Cytoplasm
  Evidence for the pathway: by sequence model

Pathway: L-asparagine biosynthesis (amino-acid biosynthesis) in Bacillus cereus (strain 03BB102).
